Variant: HCN1 mutation
KEGG variant 348980v1, Homo sapiens
Type: Loss of function
Gene: HCN1  potassium/sodium hyperpolarization-activated cyclic nucleotide-gated channel 1

## Variations
- mutations; OmimVar: 602780

## Networks
- Neuroactive ligand signaling (nt06544)

## Diseases
- Early infantile epileptic encephalopathy (H00606)
- Generalized epilepsy with febrile seizures plus (H02564)

## References
- Marini C et al. HCN1 mutation spectrum: from neonatal epileptic encephalopathy to benign generalized epilepsy and beyond. Brain 141:3160-3178 (2018) doi:10.1093/brain/awy263
